A KEGG ortholog group

Modules:
- Anoxygenic photosystem I (M00598)

This ortholog is photosystem P840 reaction center protein PscD.
KEGG ortholog K08943
Symbol: pscD
